# fructoselysine 3-epimerase (Protein frlC, frlC, UniProt P45541)

Organism: Escherichia coli K-12
Copies in the complex: 8

## Function
Carbohydrate transport and metabolism. Not clear, may be involved in an isomerization step.

## Reactions catalysed
Fructoselysine <=> 1-[(5-Amino-5-carboxypentyl)amino]-1-deoxyfructose